A KEGG ortholog group

Pathways
Nonribosomal peptide structures (map01054)

This ortholog is colibactin biosynthesis hybrid nonribosomal peptide/polyketide synthase.
KEGG ortholog K26573
Symbol: clbB
